Reaction: butanal + nitrite + H(+) + H2O2 = 1-nitrobutane + O2 + H2O
Mass and charge balanced.
Compounds:
- butanal (MNXM1017; chebi:15743), C4H8O, charge 0, SMILES CCCC=O
- nitrite (MNXM107; chebi:16301), NO2, charge -1, SMILES O=N[O-]
- H(+) (MNXM1; mnx:PROTON), H, charge 1, SMILES [H+]
- H2O2 (MNXM732620; chebi:16240), H2O2, charge 0, SMILES [H]OO[H]
- 1-nitrobutane (MNXM32888; chebi:138425), C4H9NO2, charge 0, SMILES CCCC[N+](=O)[O-]
- O2 (MNXM735438; chebi:15379), O2, charge 0, SMILES O=O
- H2O (WATER; mnx:WATER), H2O, charge 0, SMILES [H]O[H]

The same reaction in each source database:
- SABIO-RK: H2O + O2 + 1-Nitrobutane = H2O2 + Butanal + Nitrite

Names: nitroalkane oxidase
EC numbers: 1.7.3.1 (nitroalkane oxidase)
Source identifiers: SABIO-RK 7093
MetaNetX MNXR133183
